BioModels BIOMD0000000928: Baker2017 - The role of cytokines, MMPs and fibronectin fragments osteoarthritis

Publication: PMID 28213682
Annotated as: NCIT:C39129, NCIT:C3293

Baker2017 - The role of cytokines, MMPs and fibronectin fragments osteoarthritis
This model is described in the article:
Mathematical modelling of cytokines, MMPs and fibronectin fragments in osteoarthritic cartilage.
Baker M, Brook BS, Owen MR.
J Math Biol 2017 Feb; :
Abstract:
Osteoarthritis (OA) is a degenerative disease which causes pain and stiffness in joints. OA progresses through excessive degradation of joint cartilage, eventually leading to significant joint degeneration and loss of function. Cytokines, a group of cell signalling proteins, present in raised concentrations in OA joints, can be classified into pro-inflammatory and anti-inflammatory groups. They mediate cartilage degradation through several mechanisms, primarily the up-regulation of matrix metalloproteinases (MMPs), a group of collagen-degrading enzymes. In this paper we show that the interactions of cytokines within cartilage have a crucial role to play in OA progression and treatment. We develop a four-variable ordinary differential equation model for the interactions between pro- and anti-inflammatory cytokines, MMPs and fibronectin fragments (Fn-fs), a by-product of cartilage degradation and up-regulator of cytokines. We show that the model has four classes of dynamic behaviour: homoeostasis, bistable inflammation, tristable inflammation and persistent inflammation. We show that positive and negative feedbacks controlling cytokine production rates can determine either a pre-disposition to OA or initiation of OA. Further, we show that manipulation of cytokine, MMP and Fn-fs levels can be used to treat OA, but we suggest that multiple treatment targets may be essential to halt or slow disease progression.

Compartments: Cartilage (size 1) BTO:0000206

Species
- p-Cytokines: symbol solution0; initial 0.18; NCIT:C20464; NCIT:C3137
- a-Cytokines: symbol solution1; initial 5; NCIT:C20464; NCIT:C28347
- MMP: symbol solution2; initial 0.55; NCIT:C18164
- Fragments: symbol solution3; initial 0.75; NCIT:C16581

Reactions
1. R_1: (nothing) => Fragments
   rate = compartmentOne * Function_for_R_1(Fdam, compartmentOne)
   NCIT:C41580
2. R_2: MMP => MMP + Fragments
   rate = compartmentOne * Function_for_R_2(compartmentOne, solution2)
   NCIT:C41580
3. R_3: Fragments => (nothing)
   rate = compartmentOne * Function_for_R_3(Gamma_f, compartmentOne, solution3)
4. R_4: (nothing) => MMP
   rate = compartmentOne * Function_for_R_4(Mbp, compartmentOne)
5. R_5: p-Cytokines => p-Cytokines + MMP
   rate = compartmentOne * Function_for_R_5(Mph, Mpp, compartmentOne, solution0)
6. R_6: MMP => (nothing)
   rate = compartmentOne * Function_for_R_6(Gamma_m, compartmentOne, solution2)
7. R_7: p-Cytokines => p-Cytokines + a-Cytokines
   rate = compartmentOne * Function_for_R_7(Aph, App, compartmentOne, solution0)
8. R_8: Fragments => a-Cytokines + Fragments
   rate = compartmentOne * Function_for_R_8(Afh, Afp, compartmentOne, solution3)
9. R_9: a-Cytokines => (nothing)
   rate = compartmentOne * Function_for_R_9(compartmentOne, solution1)
10. R_10: a-Cytokines => p-Cytokines + a-Cytokines
   rate = compartmentOne * Function_for_R_10(Pbp, compartmentOne, solution1)
   NCIT:C61559
11. R_11: p-Cytokines + a-Cytokines => 2 p-Cytokines + a-Cytokines
   rate = compartmentOne * Function_for_R_11(Ppp, compartmentOne, solution0, solution1)
   GO:0001819
12. R_12: a-Cytokines + Fragments => p-Cytokines + a-Cytokines + Fragments
   rate = compartmentOne * Function_for_R_12(Pfp, compartmentOne, solution1, solution3)
   GO:0001819
13. R_13: p-Cytokines => (nothing)
   rate = compartmentOne * Function_for_R_13(Gamma_p, compartmentOne, solution0)
   NCIT:C40678

Functions
- Function_for_R_4(Mbp, compartmentOne) = Mbp / compartmentOne
- Function_for_R_1(Fdam, compartmentOne) = Fdam / compartmentOne
- Function_for_R_13(Gamma_p, compartmentOne, solution0) = Gamma_p * solution0 / compartmentOne
- Function_for_R_12(Pfp, compartmentOne, solution1, solution3) = 1 / (1 + solution1^2) * Pfp / (1 + solution3^2) * solution3^2 / compartmentOne
- Function_for_R_6(Gamma_m, compartmentOne, solution2) = Gamma_m * solution2 / compartmentOne
- Function_for_R_3(Gamma_f, compartmentOne, solution3) = Gamma_f * solution3 / compartmentOne
- Function_for_R_7(Aph, App, compartmentOne, solution0) = App * 1 / (Aph^2 + solution0^2) * solution0^2 / compartmentOne
- Function_for_R_9(compartmentOne, solution1) = solution1 / compartmentOne
- Function_for_R_10(Pbp, compartmentOne, solution1) = Pbp / (1 + solution1^2) / compartmentOne
- Function_for_R_8(Afh, Afp, compartmentOne, solution3) = Afp * 1 / (Afh^2 + solution3^2) * solution3^2 / compartmentOne
- Function_for_R_11(Ppp, compartmentOne, solution0, solution1) = 1 / (1 + solution1^2) * Ppp / (1 + solution0^2) * solution0^2 / compartmentOne
- Function_for_R_5(Mph, Mpp, compartmentOne, solution0) = Mpp * 1 / (Mph^2 + solution0^2) * solution0^2 / compartmentOne
- Function_for_R_2(compartmentOne, solution2) = solution2 / compartmentOne

Parameters
Afh = 1; Afp = 10; Aph = 1; App = 10; Fdam = 0; Gamma_f = 1; Gamma_m = 1; Gamma_p = 1; Mbp = 0.01; Mph = 1; Mpp = 10; Pbp = 0.01
Pfp = 10; Ppp = 10

Events
- event: when time = 20, set solution0 = 0.1 * solution0